Pathway figure: Proposed role of PI3K/Akt signalling pathway in the regulation of GLUT5 synthesis and trafficking (from Cui et al, 2005)
Paper: Intestinal sugar transport. Laurie A Drozdowski, et al. World J Gastroenterol. 2006 Mar 21;12(11):1657-1670. PMC4124338, F2
Text mining of the figure suggests these Homo sapiens genes: AKT1, PIK3CA, PIK3R6, PIK3CG, AKT3, PIK3R4, PIK3CB, PIK3CD, AKT2, SLC2A5, PIK3R3, PIK3R5

Caption: Proposed role of PI3K/Akt signalling pathway in the regulation of GLUT5 synthesis and trafficking (from Cui et al, 2005). Abbreviations: F = fructose, PIP3 = phosphatidylinositol-3, 4, 5-triphosphate, PIP2 = phosphatidylinositol-4, 5-biphosphate, PI3K = phosphatidylinositol 3-kinase.
